One subsystem of Haecon_GEMv05, a genome-scale metabolic model of Haemonchus contortus: 11 reactions and 4 genes.

reaction | equation | compartment | EC | gene rule | PMID
MAR07226 | H2O + heparan sulfate, free chain => H+ + heparan sulfate, degradation product 1 + sulfate | lysosome | 3.1.6.14 | V3C99_006464 | -
MAR07231 | H2O + heparan sulfate, degradation product 5 => H+ + heparan sulfate, degradation product 6 + sulfate | lysosome | 3.1.6.14 | V3C99_006464 | -
MAR07235 | H2O + heparan sulfate, degradation product 9 => glucuronate + heparan sulfate, degradation product 10 | lysosome | 3.2.1.31 | V3C99_003803 | -
MAR07236 | H2O + heparan sulfate, degradation product 10 => H+ + heparan sulfate, degradation product 11 + sulfate | lysosome | - | - | -
MAR07237 | H2O + heparan sulfate, degradation product 11 => H+ + heparan sulfate, degradation product 12 + sulfate | lysosome | 3.1.6.14 | V3C99_006464 | -
MAR07243 | H2O + heparan sulfate, degradation product 17 => H+ + heparan sulfate, degradation product 18 + sulfate | lysosome | - | - | -
MAR07249 | H2O + heparan sulfate, degradation product 23 => H+ + heparan sulfate, degradation product 24 + sulfate | lysosome | - | - | -
MAR07251 | 3 H2O + heparan sulfate, degradation product 25 => D-xylose + 2 galactose + glucuronate | lysosome | - | - | -
MAR07571 | H2O + hyaluronate => glucuronate + hyaluronan degradation product 1 | lysosome | 3.2.1.31 | V3C99_003803 | -
MAR07572 | H2O + hyaluronan degradation product 1 => hyaluronan biosynthesis, precursor 1 + N-acetylglucosamine | lysosome | 3.2.1.52 | V3C99_014236 or V3C99_014237 | -
MAR07573 | 2 H2O + hyaluronan biosynthesis, precursor 1 => glucuronate + N-acetylglucosamine | lysosome | - | V3C99_003803 | -

Subsystem: Heparan sulfate degradation